Estrone
Gasterosteus aculeatus, Comparative Toxicogenomics Database, MeSH D004970

Estrone results in increased activity of protein:
- ESR1 (PMID 22000336)
